RAMP2: pathway-derived functional interactions
Reactome functional interaction network. Organism: Homo sapiens.

RAMP2 is acted on by [catalysis, same complex, shared input] GNAS, GNB1, GNG2.
RAMP2 is acted on by [catalysis, shared input] ADORA2B.
RAMP2 is acted on by [expression control] EP300, GATA2, MYC, REST, SPI1, TAL1.
RAMP2 is functionally linked, without direction, to [same complex, shared input] ADM, ADM2, IAPP.
RAMP2 is functionally linked, without direction, to [same complex] CALCR, CALCRL.